# PLSCR1
Organism: Homo sapiens
Identifier: O15162
Protein name: Phospholipid scramblase 1

Regulation collected from pathway and interaction resources:
- ABL1 (Tyrosine-protein kinase ABL1) activates PLSCR1 [BEL-Large-Corpus, HPRD, Li2012, PhosphoPoint, PhosphoSite, SIGNOR, SPIKE, Wang, dbPTM, iPTMnet, phosphoELM; PMID 11390389, 12871937, 32292520, 15212693, 20841568]
- SRC (Proto-oncogene tyrosine-protein kinase Src) activates PLSCR1 [BEL-Large-Corpus, CancerCellMap, Cui2007, HPRD, Li2012, PhosphoSite, SIGNOR, SPIKE, Sparser, Wang, iPTMnet, phosphoELM; PMID 12871937, 11390389, 15212693, 23259795]
- EGFR (Epidermal growth factor receptor) acts on PLSCR1 [CancerCellMap, HPRD, NetPath, PhosphoPoint, SPIKE, Wang; PMID 12009895, 12871937, 16713569]
- SLPI (Antileukoproteinase) acts on PLSCR1 [Baccin2019, HPRD, ICELLNET, Lit-BM-17, SPIKE, connectomeDB2020; PMID 19333378, 10869562, 16713569]
- PRKCD (Protein kinase C delta type) activates PLSCR1 [HPRD, HPRD-phos, PhosphoPoint, PhosphoSite, SIGNOR, Sparser, iPTMnet; PMID 10770950, 29748552]
- Signalling regulators without a cited paper, each acts on PLSCR1: A0A173G4P4 [iPTMnet]; NEK6 [PhosphoPoint]
- Signalling regulators without a cited paper, each activates PLSCR1: PTPN12 [Cui2007, Wang]
- STAT1 (Signal transducer and activator of transcription 1-alpha/beta) induces transcription of PLSCR1 [ARACNe-GTEx, DoRothEA-A, ENCODE-proximal, PAZAR, TRRUST, DoRothEA confidence A; PMID 16260419, 19122651]
- AR (Androgen receptor) regulates transcription of PLSCR1 [HTRIdb; PMID 20610535]
- FOXO1 (Forkhead box protein O1) induces transcription of PLSCR1 [TFactS; PMID 16492665]
- STAT3 (Signal transducer and activator of transcription 3) induces transcription of PLSCR1 [ENCODE-proximal, TFactS; PMID 16293640]
- Transcription factors without a cited paper, each regulates transcription of PLSCR1: E2F4 [PAZAR, RegNetwork, TRED, DoRothEA confidence A]
- Phosphorylation at Tyr69 by ABL1 [BEL-Large-Corpus, HPRD, KEA, Li2012, PhosphoSite, SIGNOR, dbPTM, phosphoELM; PMID 11390389, 12871937, 15212693]; SRC [BEL-Large-Corpus, HPRD, KEA, Li2012, PhosphoSite, SIGNOR, phosphoELM; PMID 11390389, 12871937, 15212693]
- Phosphorylation at Tyr74 by ABL1 [BEL-Large-Corpus, HPRD, KEA, Li2012, PhosphoSite, SIGNOR, dbPTM, phosphoELM; PMID 11390389, 12871937, 15212693]; SRC [HPRD, KEA, Li2012, PhosphoSite, SIGNOR, Sparser, phosphoELM; PMID 11390389, 12871937, 23259795]
- Phosphorylation at Thr161 by PRKCD [HPRD, KEA, PhosphoSite, SIGNOR, Sparser; PMID 10770950, 29748552]
- Binding partners, no direction known: ADAMTSL4 [HPRD, SPIKE; PMID 16189514, 16713569]; ANXA11 [HPRD, SPIKE; PMID 16189514, 16713569]; APP [HINT, InnateDB; PMID 21832049]; ATG12 [HPRD, SPIKE; PMID 16189514, 16713569]; ATN1 [HPRD, SPIKE; PMID 16713569]; CCDC33 [HPRD, SPIKE; PMID 16189514, 17145710]; CDC42EP1 [HPRD, SPIKE; PMID 16189514, 16713569]; CNTFR [HPRD, SPIKE; PMID 16189514, 16713569]; CPSF6 [HPRD, InnateDB, SPIKE; PMID 16189514, 16713569]; CRY1 [HPRD, SPIKE; PMID 16189514, 16713569]; DAZAP2 [HPRD, IntAct, SPIKE; PMID 16189514, 25416956, 16713569]; DEPP1 [HPRD, SPIKE; PMID 16189514, 16713569]; DHRS1 [HPRD, SPIKE; PMID 16189514, 16713569]; DLG1 [Cui2007, Wang]; DLG4 [Cui2007, Wang]; DLK2 [HPRD, SPIKE; PMID 16189514, 16713569]; DTX2 [HPRD, SPIKE; PMID 16189514, 16713569]; EFEMP2 [HPRD, SPIKE; PMID 16189514, 16713569]; ESR2 [HINT, IntAct; PMID 25910212, 24722188, 25416956]; EWSR1 [HPRD, IntAct, SPIKE; PMID 16189514, 25416956, 16713569]; EXD3 [HPRD, SPIKE; PMID 16189514]; FBXL18 [HPRD, SPIKE; PMID 16189514, 16713569]; GAB2 [Cui2007, Wang]; GLRX3 [HPRD, IntAct, SPIKE; PMID 16189514, 25416956, 16713569]; GNAI2 [HPRD, SPIKE; PMID 16189514, 16713569]; GPRIN2 [HPRD, SPIKE; PMID 16189514, 16713569]; HES1 [Cui2007, Wang]; HES5 [Cui2007, Wang]; HEY2 [HPRD, SPIKE; PMID 16189514, 16713569]; HOXA1 [HPRD, SPIKE; PMID 16189514, 16713569]
- Binding partners, no direction known: HOXA9 [HPRD, SPIKE; PMID 16189514, 16713569]; HOXB6 [HPRD, SPIKE; PMID 16189514, 16713569]; ILF3 [HPRD, SPIKE; PMID 16189514, 16713569]; INTS11 [HPRD, SPIKE; PMID 16189514, 16713569]; IP6K2 [HPRD, SPIKE; PMID 16189514, 16713569]; IQCN [HPRD, SPIKE; PMID 16189514, 16713569]; KIT [Cui2007, Wang]; KRTAP4-12 [HPRD, SPIKE; PMID 16189514, 16713569]; LASP1 [HPRD, SPIKE; PMID 16189514, 16713569]; LRP1 [Cui2007, Wang]; MED15 [HPRD, SPIKE; PMID 16189514, 16713569]; NECAP2 [HPRD, SPIKE; PMID 16189514, 17145710]; NEU4 [HPRD, InnateDB, SPIKE; PMID 16189514, 16713569]; NOC4L [HPRD, SPIKE; PMID 16189514, 17145710]; NPDC1 [HPRD, SPIKE; PMID 16189514, 16713569]; NTN4 [HPRD, SPIKE; PMID 16189514, 16713569]; OGDH [HPRD, SPIKE; PMID 16189514, 16713569]; PGLS [HPRD, SPIKE; PMID 16189514, 16713569]; PHLDA1 [HPRD, SPIKE; PMID 16189514, 16713569]; PLSCR3 [HPRD, SPIKE; PMID 16189514, 16713569]; PLSCR4 [HPRD, SPIKE; PMID 16189514, 16713569]; PSMD4 [Cui2007, Wang]; RASD1 [HPRD, SPIKE; PMID 16189514, 16713569]; RERE [HPRD, SPIKE; PMID 16713569]; SF1 [HPRD, SPIKE; PMID 16189514, 16713569]; SLC25A6 [HPRD, SPIKE; PMID 16189514, 16713569]; SLC35A2 [HPRD, SPIKE; PMID 16189514, 16713569]; SMCP [HPRD, SPIKE; PMID 16189514, 17145710]; SPG7 [HPRD, SPIKE; PMID 16189514, 16713569]; SPRY2 [HPRD, SPIKE; PMID 16189514, 16713569]
- Binding partners, no direction known: STAT1 [Cui2007, Wang]; STAT3 [Cui2007, Wang]; TFG [HPRD, InnateDB, SPIKE; PMID 16189514, 16713569]; TRAF4 [HPRD, SPIKE; PMID 12023963, 16713569]; VASP [HPRD, SPIKE; PMID 16189514, 16713569]; VSIR [HPRD, SPIKE; PMID 16189514, 17145710]; WNT1 [Cui2007, Wang]; WNT2 [Cui2007, Wang]; WNT3 [Cui2007, Wang]; YIPF3 [HPRD, SPIKE; PMID 16189514, 17145710]; ZBTB16 [HPRD, SPIKE; PMID 16189514, 16713569]; ZNF581 [HPRD, SPIKE; PMID 16189514, 16713569]; ZNF638 [HPRD, SPIKE; PMID 16189514, 16713569]; ZNF764 [HPRD, SPIKE; PMID 16189514, 17145710]

Intercellular roles and location: cell surface, ecm, intracellular, plasma membrane, transmembrane
NetPath pathways: Epidermal growth factor receptor (EGFR)